ClpX heat shock protein (clpX, PA1802)

Organism: Pseudomonas aeruginosa PAO1
Location: Cytoplasmic
General function: protein folding
Specific function: UTP:glucose-1-phosphate uridylyltransferase activity, ATP binding, zinc ion binding, protein dimerization activity

Gene Ontology
Function: UTP:glucose-1-phosphate uridylyltransferase activity; ATP binding; zinc ion binding; protein dimerization activity
Process: protein folding